A compound

Reactions
- Glyceocarpin + [Reduced NADPH---hemoprotein reductase] + Oxygen <=> this compound + [Oxidized NADPH---hemoprotein reductase] + 2 H2O (R07356, EC 1.14.14.135)
- 4-Glyceollidin + [Reduced NADPH---hemoprotein reductase] + Oxygen <=> this compound + [Oxidized NADPH---hemoprotein reductase] + 2 H2O (R07357, EC 1.14.14.135)

The compound described above: Glyceollin
KEGG compound C15601

Comment
- Generic compound in reaction hierarchy

Cross-references
- CAS: 66241-09-6
- PubChem: 17396593
- ChEBI: 16470
